CHST4: pathway-derived functional interactions
Reactome functional interaction network. Organism: Homo sapiens.

CHST4 acts on [catalysis] MUC1, MUC12, MUC13, MUC15, MUC16, MUC17, MUC19, MUC2, MUC20, MUC21, MUC3A, MUC3B, MUC4, MUC5AC, MUC5B, MUC6, MUC7, MUCL1.